Noncoding RNA-mediated regulation of pyroptotic cell death in cancer
Noncoding RNA-mediated regulation of pyroptotic cell death in cancer. Man Wang, et al. Front Oncol. 2022;12:1015587. PMC9659888, F2

Overview of ncRNAs involved in the regulation of the pyroptosis pathways in cancer. LINC00958 was found to initiate AIM2 inflammasome-dependent pyroptosis. By contrast, circNEIL3 prevented DNA damage-induced AIM2 inflammasome activaiton, thereby restraining the pyroptosis process. HOTTIP was capable of suppressing NLRP1 inflammasome-mediated pyroptosis. miR-21-5p and GAS5 could activate the canonical inflammasome pathway by regulating ASC. miR-214, miR-181, miR-200b, ADAMTS9-AS2 and MEG3 were reported to facilitate the assembly of NLRP3 inflammasome, whereas miR-556-5p, miR-195, SNHG7, XIST and GSEC exerted the opposite action. miR-125b limited the activity of caspase-1, hence blocking the canonical inflammasome pathway. miR-145 and miR-497 drove the pyroptosis pathway by promoting GSDMD expression or activation. However, RP1-85F18.6 inhibited GSDMD cleavage and thus repressed pyroptoic cell death. CircPUM1 negatively regulated caspase-3 to interrupt the related pyroptosis pathway. NEAT1 and miR-155-5p had opposite effects on GSDME-executed pyroptosis. DAMPs, damage-associated molecular patterns; PAMPs, pathogen-associated molecular patterns; AIM2, absent in melanoma 2; ASC, apoptosis-associated speck-like protein containing a caspase activation and recruitment domain; NLRP1, nucleotide-binding oligomerization domain (NOD)-like receptor (NLR) family pyrin domain-containing 1; NLRP3, nucleotide-binding oligomerization domain (NOD)-like receptor (NLR) family pyrin domain-containing 3; GSDMD, gasdermin D; GSDMD-N, the N-terminal domain of gasdermin D; IL-1β, interleukin-1β; IL-18, interleukin-18; LPS, lipopolysaccharide; GSDME, gasdermin E; GSDME-N, the N-terminal domain of gasdermin E.

Possible Homo sapiens genes, matched automatically to the figure's text: LINC00958, AIM2, HOTTIP, GAS5, NLRP1, NLRP3, GSDMD, IL1B, ADAMTS9-AS2, MEG3, SNHG7, XIST, GSEC, SAMD9L, NEAT1
Possible Mus musculus genes, matched automatically to the figure's text: Aim2, Hottip, Gas5, Nlrp3, Mir497, Gsdmd, Meg3, Snhg7, Xist, Neat1
